Pathway: pyridoxal 5'-phosphate biosynthesis
Organism: Pyrococcus furiosus (strain ATCC 43587 / DSM 3638 / JCM 8422 / Vc1)

Class: Cofactor biosynthesis

Member: Pyridoxal 5'-phosphate synthase subunit PdxS, gene pdxS (PF1529), UniProt Q8U0Q6, EC 4.3.3.6
  aldehydo-D-ribose 5-phosphate + D-glyceraldehyde 3-phosphate + L-glutamine = pyridoxal 5'-phosphate + L-glutamate + phosphate + 3 H2O + H(+) [RHEA:31507]
  Function: Catalyzes the formation of pyridoxal 5'-phosphate from ribose 5-phosphate (RBP), glyceraldehyde 3-phosphate (G3P) and ammonia. The ammonia is provided by the PdxT subunit. Can also use ribulose 5-phosphate and dihydroxyacetone phosphate as substrates, resulting from enzyme-catalyzed isomerization of RBP and G3P, respectively.
  Evidence for the pathway: by sequence model
Member: Pyridoxal 5'-phosphate synthase subunit PdxT, gene pdxT (PF1528), UniProt Q8TH23, EC 4.3.3.6, 3.5.1.2
  aldehydo-D-ribose 5-phosphate + D-glyceraldehyde 3-phosphate + L-glutamine = pyridoxal 5'-phosphate + L-glutamate + phosphate + 3 H2O + H(+) [RHEA:31507]
  L-glutamine + H2O = L-glutamate + NH4(+) [RHEA:15889]
  Evidence for the pathway: by sequence model
